(-)-dehydrodiconiferyl alcohol degradation (MetaCyc pathway; reactions matched in BKMS-react)

-  (EC 1.1.1): (-)-dehydrodiconiferyl alcohol + NAD+ = (-)-dehydrodiconiferyl aldehyde + NADH + H+
   note: natural substrates
   ids: MetaCyc RXN-15818
-  (EC 1.13.11): 4,2'-dihydroxy-3,3'-dimethoxy-5'-(2''-carboxyvinyl)stilbene + dioxygen = 5-formylferulate + vanillin
   note: natural substrates
   ids: MetaCyc RXN-15820
- no enzyme assigned: (-)-dehydrodiconiferyl acid aldehyde gem-diol + electron-transfer quinone = (-)-dehydrodiconiferyl acid carboxylate + electron-transfer quinol + H+
   note: natural substrates
   ids: MetaCyc RXN-15822
- no enzyme assigned: (-)-dehydrodiconiferyl acid + electron-transfer quinone = (-)-dehydrodiconiferyl acid aldehyde + electron-transfer quinol
   note: natural substrates
   ids: MetaCyc RXN-15823
- aryl-aldehyde dehydrogenase (EC 1.2.1.29): (-)-dehydrodiconiferyl aldehyde + NAD+ + H2O = (-)-dehydrodiconiferyl acid + NADH + H+
   note: natural substrates
   ids: MetaCyc RXN-15819
-  (EC 4.1.1): (-)-dehydrodiconiferyl acid carboxylate + H+ = 4,2'-dihydroxy-3,3'-dimethoxy-5'-(2''-carboxyvinyl)stilbene + CO2
   note: natural substrates
   ids: MetaCyc RXN-15821
- no enzyme assigned: (-)-dehydrodiconiferyl acid aldehyde + H2O = (-)-dehydrodiconiferyl acid aldehyde gem-diol
   note: natural substrates
   ids: MetaCyc RXN-18022
Gene names in square brackets are Swiss-Prot proteins with that EC number.